Pathway figure: Pathway of MTHFR and methionine synthesis
Paper: Pharmacogenetics of healthy volunteers in Puerto Rico. Karla Claudio-Campos, et al. Drug Metabol Personal Ther. ;30(4):239-249. PMC4768757, F2
